Reaction: beta-alanine = beta-Nitropropanoate
Not balanced or not checked.
Compounds:
- beta-alanine (MNXM144; chebi:57966), C3H7NO2, charge 0, SMILES [NH3+]CCC(=O)[O-]
- beta-Nitropropanoate (MNXM732406; seedM:cpd03376)

The same reaction in each source database:
- ModelSEED: beta-Alanine = beta-Nitropropanoate

Names: R00916

Source identifiers: ModelSEED rxn00665
MetaNetX MNXR147105
